Caption: Workflow for identification of vaccine candidates and vaccine formulation using high throughput omics techniques. The material of interest (DNA, RNA or protein) can be extracted from the desired parasite or from-infected host fish tissue. The isolated material serves as sample for next generation sequence analysis (for DNA and RNA) and spectrophotometry and Edman sequencing (for protein). The obtained sequences can be subjected to different bioinformatic tools for analysis and functional annotation of parasite molecules. Based on molecular function and biological pathway analysis, the immunogenic targets (capable of eliciting host immune response) can be selected and their protective epitopes predicted. These molecules can then be produced on a large scale and combined with suitable adjuvants to form vaccine. Subsequently, the vaccine thus produced can be used for conducting trials in suitable fish and its efficacy and appropriate route of administration can be determined.
Paper: Development of Fish Parasite Vaccines in the OMICs Era: Progress and Opportunities. Saloni Shivam, et al. Vaccines (Basel). 2021 Feb;9(2):179. PMC7923790, F2
Pathway figure: Development of Fish Parasite Vaccines in the OMICs Era: Progress and Opportunities
